Kinase: Ikbke (inhibitor of kappaB kinase epsilon)
Species: Mus musculus
Database: PhosphoSitePlus kinase-substrate dataset
Notation: residue and position, then seven residues on each side, with modifiable residues in lower case

Substrates (7):
- Nfkbia (nuclear factor of kappa light polypeptide gene enhancer in B cells inhibitor, alpha): S32 LVDDRHDsGLDsMKD (in vitro); S36 RHDsGLDsMKDEEYE (in vitro)
- Ikbke (inhibitor of kappaB kinase epsilon): S172 DDDEKFVsVYGTEEY in Pkinase (in vitro)
- Snai1 (snail family zinc finger 1): S165 YCNKEYLsLGALKMH in zf-C2H2_6 (in vitro, human kinase); S165 YCNKEYLsLGALKMH in zf-C2H2_6 (in vivo)
- Cyld (CYLD lysine 63 deubiquitinase): S414 SSENRFHsLPFsLtK in CYLD_phos_site (in vivo, human kinase)
- Traf3ip2 (TRAF3 interacting protein 2): S222 DLPGPLRsRELPPQF (in vivo and in vitro, human kinase); S209 ERPLPLTsSCYLQDL (in vivo and in vitro, human kinase); S311 KVILNDSsPQDQEER (in vivo, human kinase); S147 ESDKSDPsLPNALAD (in vivo and in vitro, human kinase); S311 KVILNDSsPQDQEER (in vitro)
- Rela (Rela proto-oncogene, NFKB subunit): S534 sGDEDFssIADMDFS (in vivo, human kinase)
- Stat1 (signal transducer and activator of transcription 1): S708 yIkTELIsVSEVHPS (in vitro, human kinase); S744 IVGPEFDsMMsTV__ (in vitro, human kinase); S747 PEFDsMMsTV_____ (in vitro, human kinase)
